Glycan: (GalNAc)2 (GlcNAc)6 (LFuc)1 (Man)3
KEGG glycan G04061

Properties:
* Mass: 2276.1
* Composition: (GalNAc)2 (GlcNAc)6 (LFuc)1 (Man)3

Cross-references:
* CCSD
* GlyTouCan: G45217YN
* JCGGDB: JCGG-STR010669
